estradiol 3-benzoate
organism not stated, Comparative Toxicogenomics Database, MeSH C074283

Interactions in context:
- estradiol 3-benzoate binds to and results in increased activity of ESR1 protein (PMID 17133264)
- estradiol 3-benzoate binds to and results in increased activity of ESR2 protein (PMID 17133264)

Effects on cell and tissue processes:
- estradiol 3-benzoate results in increased positive regulation of dopamine receptor signaling pathway, in Corpus Striatum (PMID 2986765)
